MNXR118437: kaempferol 3-(6"-O-feruloyl)-glucoside 3"-coumaroyltransferase

Reaction: kaempferol 3-O-(6"-O-feruloyl)-glucoside + (E)-4-coumaroyl-CoA = kaempferol 3-O-(3"-O-4-coumaroyl, 6"-O-feruloyl)-glucoside + CoA
Mass and charge balanced.
Compounds:
- kaempferol 3-O-(6"-O-feruloyl)-glucoside (MNXM114523; metacycM:CPD-14977), C31H28O14, charge 0, SMILES COC1=C(O)C=CC(/C=C/C(=O)OC[C@H]2O[C@@H](OC3=C(C4=CC=C(O)C=C4)OC4=CC(O)=CC(O)=C4C3=O)[C@H](O)[C@@H](O)[C@@H]2O)=C1
- (E)-4-coumaroyl-CoA (MNXM1363816; chebi:85008), C30H38N7O18P3S, charge -4, SMILES CC(C)(COP(=O)([O-])OP(=O)([O-])OC[C@H]1O[C@@H](N2C=NC3=C2N=CN=C3N)[C@H](O)[C@@H]1OP(=O)([O-])[O-])[C@@H](O)C(=O)NCCC(=O)NCCSC(=O)/C=C/C1=CC=C(O)C=C1
- kaempferol 3-O-(3"-O-4-coumaroyl, 6"-O-feruloyl)-glucoside (MNXM114691; metacycM:CPD-14983), C40H34O16, charge 0, SMILES COC1=C(O)C=CC(/C=C/C(=O)OC[C@H]2O[C@@H](OC3=C(C4=CC=C(O)C=C4)OC4=CC(O)=CC(O)=C4C3=O)[C@H](O)[C@@H](OC(=O)/C=C/C3=CC=C(O)C=C3)[C@@H]2O)=C1
- CoA (MNXM727276; chebi:57287), C21H32N7O16P3S, charge -4, SMILES CC(C)(COP(=O)([O-])OP(=O)([O-])OC[C@H]1O[C@@H](N2C=NC3=C2N=CN=C3N)[C@H](O)[C@@H]1OP(=O)([O-])[O-])[C@@H](O)C(=O)NCCC(=O)NCCS
EC numbers: 2.3.1

The same reaction in each source database:
- MetaCyc RXN-13953 (kaempferol 3-(6"-O-feruloyl)-glucoside 3"-coumaroyltransferase): CPD-14977 + (E)-4-coumaroyl-CoA => CPD-14983 + coenzyme A
- ModelSEED rxn45342 (kaempferol 3-(6"-O-feruloyl)-glucoside 3"-coumaroyltransferase): 4-Coumaroyl-CoA + cpd35908 = CoA + cpd31479
